MNXR189598: Phosphatidylserine syntase (Saureus)

Reaction: 50 CMP + Phosphatidylserine (Saureus) = 50 L-serine + CDPdiacylglycerol (Saureus)
Not balanced or not checked.
Compounds:
- CMP (MNXM1103302; chebi:60377), C9H12N3O8P, charge -2, SMILES NC1=NC(=O)N([C@@H]2O[C@H](COP(=O)([O-])[O-])[C@@H](O)[C@H]2O)C=C1
- Phosphatidylserine (Saureus) (MNXM92574; biggM:ps_SA)
- L-serine (MNXM737787; chebi:33384), C3H7NO3, charge 0, SMILES [NH3+][C@@H](CO)C(=O)[O-]
- CDPdiacylglycerol (Saureus) (MNXM90614; biggM:cdpdag_SA)

The same reaction in each source database:
- BiGG PSSA_SA (Phosphatidylserine syntase (Saureus)): CMP C9H12N3O8P + H+ + 0.02 Phosphatidylserine (Saureus) = L-Serine + 0.02 CDPdiacylglycerol (Saureus)
- ModelSEED rxn10880 (Phosphatidylserine syntase (Saureus); PSSA_SA): L-Serine + 0.02 CDPdiacylglycerol (Saureus) = CMP + H+ + 0.02 phosphatidylserine (Saureus)
